Regulon: NtrC regulon
Organism: Thauera sp. MZ1T
Source: RegPrecise 3
Regulator type: Transcription factor
Regulation mode: activator (repressor)
Size: 12 genes in 6 operons
Method: comparative genomics reconstruction; positions are relative to the first gene's start codon
Biological process: Nitrogen assimilation
Effector: Phosphorylated NtrB, signal histidine kinase
Regulator family: Fis
Regulator locus tag: Tmz1t_3651
Regulog: NtrC - Various betaproteobacteria

Regulated operons:
Operon ntrC
  Site: CGCACCAGAATAGTGCA at -23 (score 5.4)
  ntrC (Tmz1t_3651): Nitrogen regulation protein NR(I), Fis family
Operon glnA-ntrZ-ntrB
  Sites: CGCACCATAGTAGTGCA at -228 (score 5.5); CGCACCATTGAAGTGCA at -196 (score 5.1)
  glnA (Tmz1t_3648): Glutamine synthetase type I (EC 6.3.1.2)
  ntrZ (Tmz1t_3649): Conserved hypothetical signal peptide protein
  ntrB (Tmz1t_3650): Nitrogen regulation protein NR(II) (EC 2.7.3.-)
Operon amtB2
  Sites: CGCACCCCTCTGGTGCG at -115 (score 4.5); CGCACTGGAACGGTGCT at -49 (score 4.4)
  amtB2 (Tmz1t_0457): Ammonium transporter
Operon nasD-nasE
  Sites: CGCACCAGGGCTGTGCA at -290 (score 4.3); TGCACCGCAGCAGTGCG at -258 (score 4.7)
  nasD (Tmz1t_1142): Nitrite reductase, large subunit (EC 1.7.1.4)
  nasE (Tmz1t_1143): Nitrite reductase, small subunit (EC 1.7.1.4)
Operon CHP02001-glnK-amtB
  Site: CGCACCACATTGGTGCG at -175 (score 5.4)
  CHP02001 (Tmz1t_0595): Conserved hypothetical protein CHP02001
  glnK (Tmz1t_0594): Nitrogen regulatory protein P-II
  amtB (Tmz1t_0593): Ammonium transporter
Operon gltB-gltD
  Site: TGCACCAGATTGGTGCA at -141 (score 5.7)
  gltB (Tmz1t_0842): Glutamate synthase, large chain (EC 1.4.1.13)
  gltD (Tmz1t_0843): Glutamate synthase, small chain (EC 1.4.1.13)
